# Bdnf
Organism: Rattus norvegicus
Protein name: Neurotrophic factor BDNF precursor form

Receptors in cell-cell communication lists:
Ngfr (Tumor necrosis factor receptor superfamily member 16): listed by ConnectomeDB2025; inferred from the human pair; PMID 15930396, 2157470
Ntrk2 (BDNF/NT-3 growth factors receptor): listed by ConnectomeDB2025; PMID 7644540, 7679912, 9312147